Acute Convulsive Seizures: When is It Too Early to Treat?
Acute Convulsive Seizures: When is It Too Early to Treat?. Omar Hussein. Perm J. 2019;23:18-129. PMC6499112, F1

Effect of benzodiazepines on different pathophysiologic pathways of seizure as time progresses.aa Red pathway = more potent drug effect; orange pathway = lack of or less potent effect; and light green pathway = supportive measures only are indicated.BBB = blood-brain barrier; benzo = benzodiazepine; dt = due to; GABA = γ-aminobutyric acid.

Text mining of the figure suggests these Homo sapiens genes: LITAF, PSMB6, YY1, DLL1, FUT3, FANCB
